Type: synthetic organic

Targets:
1. CYP19A1 [CYP19A1] (inhibitor, inhibition; pKi 6.3; human; PMID 23731360)
2. Estrogen receptor-α [ESR1] (antagonist; pEC50 7.8; human; PMID 23731360)
3. Estrogen receptor-β [ESR2] (agonist; pEC50 7.6; human; PMID 23731360)

Ligand: norendoxifen